# Ospemifene (INN/USAN/BAN)
KEGG drug D08958
Also called: Osphena (TN)

Properties:
  Formula: C24H23ClO2
  Exact mass: 378.1387
  Mol weight: 378.89

Efficacy:
  Osteoporosis agent, Selective estrogen receptor modulator (SERM)

Targets:
  NR3A1 (ESR1)

Pathways of the targets:
  Estrogen signaling pathway (hsa04915)

Class:
  Hormonal agent
  DG01619  Estrogen receptor antagonist/modulator
  DG01621  Selective estrogen receptor modulator

Classification:
  Anatomical Therapeutic Chemical (ATC) classification > G GENITO URINARY SYSTEM AND SEX HORMONES > G03 SEX HORMONES AND MODULATORS OF THE GENITAL SYSTEM > G03X OTHER SEX HORMONES AND MODULATORS OF THE GENITAL SYSTEM > G03XC Selective estrogen receptor modulators > G03XC05 Ospemifene
  USP drug classification > Hormonal Agents, Stimulant/Replacement/Modifying (Sex Hormones/Modifiers) > Selective Estrogen Receptor Modifying Agents > Ospemifene
  USP drug classification > Sexual Disorder Agents > Sexual Disorder Agents (Female) > Ospemifene
  Drug groups > Hormonal agent > DG01619  Estrogen receptor antagonist/modulator > DG01621  Selective estrogen receptor modulator
  Target-based classification of drugs > Nuclear receptors > Estrogen like receptors > Estrogen receptor > NR3A1 (ESR1)
  New drug approvals in the USA [br08319.html] > New molecular entities and new therapeutic biological products
  New drug approvals in Europe [br08329.html] > European public assessment reports (EPAR) authorised medicine
  New drug approvals in the USA, Europe and Japan [br08328.html] > Approval dates by FDA, EMA and PMDA

Comment:
  Clomifene, tamoxifen derivative
  Treatment of vaginal atrophy, osteoporosis, and vasomotor symptoms
  ATC code: G03XC05
  Product: D08958<US>

Cross-references:
  CAS: 128607-22-7
  PubChem: 96025641
  LigandBox: D08958
